PDE6B: pathway-derived functional interactions
Reactome functional interaction network. Organism: Homo sapiens.

PDE6B acts on [activation] CNGA1, CNGB1.
PDE6B is acted on by [activation] GNB5, RGS9, RGS9BP.
PDE6B is functionally linked, without direction, to [same complex, same reaction, shared input] PDE6G.
PDE6B is functionally linked, without direction, to [same complex, shared input] GNAT2.
PDE6B is functionally linked, without direction, to [same complex] PDE6A.
PDE6B is inhibited by (-) [inhibition, same complex, same reaction, shared input] GNAT1.